One subsystem of Sco-GEM, a genome-scale metabolic model of Streptomyces coelicolor A3(2): 2 reactions and 9 genes.
The model file names no subsystems; reactions are grouped by the subsystem or pathway that their identifiers have in BiGG, VMH, KEGG or MetaCyc, so a group may be only a fragment of its pathway.

- 2 Hydrogen peroxide => 2 H2O + O2 in the cytoplasm. catalase (EC 1.11.1.6), encoded by katA or cpeB or (catB and SCC117.02) or SC2G5.25c or SCO7590.
- 2 H+ + 2 Superoxide anion => Hydrogen peroxide + O2 in the cytoplasm. superoxide dismutase (EC 1.15.1.1), encoded by SCO0999 or SCO2633 or SCO5254.

Subsystem: ROS Detoxification